A biosynthetic gene cluster
Organism: Bipolaris zeicola (NCBI taxon 5017)
Biosynthetic class: NRPS, Type I (release by macrolactamization)
Locus: M98024.2. Evidence linking the locus to the compound: Knock-out studies; Heterologous expression
Annotation: completeness partial, quality questionable, entry retired (Retired in the 2.0 release for unknown reasons).

Assembly line
Module 1 on AAA33023.2 (NRPS type1): condensation (DCL) - adenylation selecting proline [Activity assay] - epimerase. inactive
Module 2 on AAA33023.2 (NRPS type1): condensation (DCL) - adenylation selecting alanine [Activity assay]. inactive
Module 3 on AAA33023.2 (NRPS type1): condensation (DCL) - adenylation selecting D-alanine [Activity assay]. inactive

References: PMID 8672886, PMID 11860263, PMID 23865912, PMID 16839576

This cluster makes HC toxin (MIBiG BGC0000370).

Compounds
- HC toxin: C21H32N4O6, 436.2322 Da; SMILES C[C@@H]1NC(=O)[C@H]2CCCN2C(=O)[C@H](CCCCCC(=O)[C@@H]2CO2)NC(=O)[C@@H](C)NC1=O; database ids npatlas:NPA017921